UDP-N-acetyl-alpha-D-glucosamine biosynthesis in Mycolicibacterium vanbaalenii (strain DSM 7251 / JCM 13017 / BCRC 16820 / KCTC 9966 / NRRL B-24157 / PYR-1) (Mycobacterium vanbaalenii)

Class: Nucleotide-sugar biosynthesis

Sub-pathway: N-acetyl-alpha-D-glucosamine 1-phosphate from alpha-D-glucosamine 6-phosphate (route II)
Step 2 of 2: Bifunctional protein GlmU, gene glmU (Mvan_4782), UniProt A1TEF5, EC 2.7.7.23, 2.3.1.157
  alpha-D-glucosamine 1-phosphate + acetyl-CoA = N-acetyl-alpha-D-glucosamine 1-phosphate + CoA + H(+) [RHEA:13725]
  N-acetyl-alpha-D-glucosamine 1-phosphate + UTP + H(+) = UDP-N-acetyl-alpha-D-glucosamine + diphosphate [RHEA:13509]
  Cofactors: Mg(2+)
  Location: Cytoplasm
  Evidence for the pathway: by sequence model

Sub-pathway: UDP-N-acetyl-alpha-D-glucosamine from N-acetyl-alpha-D-glucosamine 1-phosphate
Step 1 of 1: Bifunctional protein GlmU, gene glmU (Mvan_4782), UniProt A1TEF5, EC 2.7.7.23, 2.3.1.157
  alpha-D-glucosamine 1-phosphate + acetyl-CoA = N-acetyl-alpha-D-glucosamine 1-phosphate + CoA + H(+) [RHEA:13725]
  N-acetyl-alpha-D-glucosamine 1-phosphate + UTP + H(+) = UDP-N-acetyl-alpha-D-glucosamine + diphosphate [RHEA:13509]
  Cofactors: Mg(2+)
  Location: Cytoplasm
  Function: Catalyzes the last two sequential reactions in the de novo biosynthetic pathway for UDP-N-acetylglucosamine (UDP-GlcNAc). The C-terminal domain catalyzes the transfer of acetyl group from acetyl coenzyme A to glucosamine-1-phosphate (GlcN-1-P) to produce N-acetylglucosamine-1-phosphate (GlcNAc-1-P), which is converted into UDP-GlcNAc by the transfer of uridine 5-monophosphate (from uridine 5-triphosphate), a reaction catalyzed by the N-terminal domain.
  Evidence for the pathway: by sequence model
